Cyclin-dependent kinase inhibitor 2B regulates efferocytosis and atherosclerosis
Cyclin-dependent kinase inhibitor 2B regulates efferocytosis and atherosclerosis. Yoko Kojima, et al. J Clin Invest. 2014 Mar 3;124(3):1083-1097. PMC3938254, F7

(A) In subjects with normal levels of CDKN2B, E2F4 remains bound to RB and is not able to repress CALR expression. CALR is therefore expressed on the surface of the AB and activates LRP-1–dependent ABCA1 expression, reverse cholesterol transport, and phagocytosis. Because this efferocytosis pathway is intact, the AB is efficiently cleared, and the macrophage maintains a quiescent antiinflammatory profile. (B) In subjects who have reduced levels of CDKN2B, E2F4 is released from phosphorylated RB and inhibits CALR expression. Because it does not express an “eat-me” signature, the AB is not engaged by a neighboring phagocyte and rapidly undergoes secondary necrosis. As a consequence of this failed efferocytosis, the macrophage assumes an inflammatory foam cell phenotype.

Text mining of the figure suggests these Homo sapiens genes: CDKN2B, ABCA1, LRP1, E2F4, CALR
Text mining of the figure suggests these Mus musculus genes: Cdkn2b, Abca1, Lrp1, E2f4, Calr, Ps
